Infiltration, Inflammatory cells leads to Activation, Macrophages
Key event relationship 3374, AOP-Wiki
Upstream event: Infiltration, Inflammatory cells
Downstream event: Activation, Macrophages

Part of:
- Activation of reactive oxygen species leading the atherosclerosis (AOP 462)